Apoptosis leads to Decreased, size of the ovarian reserve
Key event relationship 3468, AOP-Wiki
Upstream event: Apoptosis
Downstream event: Decreased, size of the ovarian reserve

Taxa (evidence): mouse (high), rat (moderate), baboon (low), human (moderate)
Life stages: Fetal (high), Adult (moderate)
Sex: Female (high)

Part of:
- Aryl hydrocarbon Receptor (AHR) activation causes Premature Ovarian Insufficiency via Bax mediated apoptosis (AOP 563)

Description:
Apoptosis, a natural process of programmed cell death, is crucial for maintaining cellular homeostasis in the ovary. It plays a significant role during ovarian development by eliminating defective or surplus follicles. However, when apoptosis is dysregulated or excessively induced, it leads to the premature death of ovarian follicles, thereby depleting the ovarian reserve. The ovarian reserve, established during fetal development, represents the finite pool of primordial and primary follicles available throughout a female's reproductive life. This results in the accelerated depletion of follicles. studies in humans and primates confirm that apoptosis is a key driver of follicular atresia. The relationship between apoptosis and decreased ovarian reserve is also supported by findings in AhR-deficient mice, where reduced apoptosis preserves the ovarian follicle pool. This KER establishes how excessive apoptosis disrupts ovarian biology, leading to reduced reproductive capacity and an increased likelihood of conditions such as primary ovarian insufficiency (POI).

Evidence collection:
A structured literature search was conducted to compile mechanistic and empirical evidence supporting the linkage between apoptosis and decreased ovarian reserve. Emphasis was placed on peer-reviewed studies involving in vivo rodent models, human ovarian tissue, and in vitro culture systems. Databases such as PubMed, ScienceDirect, and Google Scholar using keywords like “apoptosis,” “ovarian reserve,” “follicle depletion,” “Bax,” “granulosa cell apoptosis,” and “ovarian toxicity”. Key markers of apoptosis such as Bax expression, granulosa cell atresia, follicle count reduction and immunohistochemical localization of Bax and caspase activity were emphasized as mechanistic indicators. Studies those correlating molecular markers (e.g., Bax, Bcl-2, Caspase-3, AMH) with follicle depletion were in brought in inclusion. Evidence spanning developmental to adult life stages was included to ensure relevance across the female reproductive lifespan. Cross-species findings from mice, rats, and humans were considered to assess taxonomic applicability.

Biological plausibility:
The biological plausibility of the KER "Apoptosis leads to Decreased Ovarian Reserve" is moderate and supported by mechanistic evidence. The ovarian reserve is established during fetal development, with oocytes undergoing precise regulation to ensure proper follicle numbers. Apoptosis plays a critical role in regulating this population, as it eliminates defective or superfluous oocytes and granulosa cells. However, excessive or premature apoptosis, triggered by environmental or genetic factors, can deplete the follicle pool, reducing ovarian reserve. Further evidence from rodent and human studies confirms that apoptosis underpins follicular apoptosis. This mechanistic linkage is strengthened by findings in AhR-deficient mice, where reduced apoptosis preserves the primordial follicle pool. Overall, the connection between apoptosis and reduced ovarian reserve is well-grounded in ovarian biology and developmental physiology.

Empirical evidence:
- Evidence from Exposure to Benzo[a]pyrene (BaP) to in vitro culture systems has been shown to induce apoptosis in fetal oocytes and significantly increase the expression of Bax, a pro-apoptotic gene. Prenatal exposure to BaP results in permanent reductions in the ovarian reserve at birth, demonstrating the causal link between apoptosis and ovarian reserve depletion (1, 3).
- Exposure to QEPE (4(3H)-Quinazolinone-2-ethyl-2-phenyl Ethyl)in mice leads to apoptosis in fetal oocytes via elevated Bax expression. This further highlight how chemical-induced apoptosis during fetal development depletes the primordial follicle pool (2).
- In utero exposure to PAHs, including BaP, leads to a significant reduction in the stock of primordial follicles in female mouse fetuses. Extensive rodent studies demonstrate that apoptosis mediated by PAHs causes depletion of the ovarian follicular pool. BaP exposure in fetal mice increases pro-apoptotic Bax expression in oocytes, leading to a 50–70% reduction in primordial follicles at birth. AhR-deficient mice (with reduced apoptosis) retain a significantly higher number of follicles, confirming a negative correlation between apoptosis and ovarian reserve. (4).
- Research on ovarian tissues from humans and baboons shows that apoptosis is a key mechanism driving follicular atresia. Immunohistochemical analysis reveals that Bax is abundant in granulosa cells of atretic follicles but undetectable in healthy follicles (5,6).
- In AhR-deficient mice, germ cell and primordial follicle numbers are increased, while the number of antral follicles is reduced. This indicates that the absence of AhR signaling reduces apoptosis, preserving the ovarian reserve (7).
- Cyclophosphamide (CPA) exposure in mice induces apoptosis within 24 hours, with TUNEL-positive primordial follicles increasing proportionally to the dose. Histological analysis shows a dose-dependent decrease in the number of primordial and growing follicles within 3–7 days post-exposure (8).
- Granulosa cell apoptosis rates in DOR patients are 2–3 times higher than in normal ovarian reserve individuals. AMH levels, an ovarian reserve marker, decrease significantly (from 3.48 ng/mL to 1.42 ng/mL) as apoptosis increases (9,11).
- Cancer patients undergoing chemotherapy show a dose-dependent increase in apoptotic granulosa cells. A corresponding decrease in follicle numbers and AMH levels is observed post-therapy, leading to premature ovarian insufficiency (POI) (10).
- Overexpression of pro apoptotic factors in murine ovarian follicles results in accelerated follicular atresia, with a direct inverse relationship between apoptotic activity and follicle count. Blocking this signaling reduces apoptosis and preserves follicular reserve, confirming the role of apoptosis in ovarian depletion (11).
Higher apoptosis rates (e.g., Bax activation, caspase activation) → Greater follicular depletion → Lower ovarian reserve
Lower apoptosis rates (e.g., Bcl2 overexpression, Bax knockout) → Increased follicle survival → Higher ovarian reserve

Uncertainties and inconsistencies:
- Differences in mechanisms which leads to ovarian reserve depletion may lead to inconsistent correlations like some studies show strong caspase-3, bax activation preceding follicle loss, while others indicate alternative apoptotic pathways (e.g., autophagy-mediated follicular atresia, hormonal influence) (12, 13, 14, 15)
- The exact threshold of apoptotic signaling required to significantly deplete ovarian follicles is not well-defined. Dose-response relationships for toxicant-induced apoptosis and subsequent follicle loss show variability across chemicals and exposure durations.(16, 17, 18)

Quantitative understanding:
Currently, the quantitative understanding of the Key Event Relationship (KER) "Apoptosis leads to Decreased Ovarian Reserve" remains incomplete. Although several studies demonstrate a correlation between the degree of apoptosis and the extent of follicular loss, specific quantitative thresholds—such as the level and duration of apoptotic activity needed to significantly impact the ovarian reserve—have not been clearly defined. Further investigation is needed to determine levels of apoptotic signaling that directly correspond to measurable declines in follicle numbers.

Time scale:
The time scale of ovarian reserve depletion following apoptosis varies depending on the exposure type and severity. In acute exposure models, apoptosis is initiated within hours and peaks within 24–48 hours, leading to rapid follicular depletion. Chronic exposure to apoptotic stimuli, such as environmental toxins, results in a gradual decline in ovarian reserve over weeks to months. In prenatal and neonatal models, apoptotic events induced by toxicant exposure lead to permanent ovarian reserve depletion by birth, with no possibility of recovery. In adult human females, apoptosis-driven follicular atresia occurs progressively over years, contributing to age-related fertility decline, with significantly higher apoptosis rates observed in women diagnosed with DOR.

Taxonomic applicability:
- Taxonomic: Relevant to mammals, especially humans and rodents.
- Life Stage: Applies to fetal, pre-pubertal, reproductive, and perimenopausal stages; less relevant postmenopause.
- Sex: Female-specific due to ovarian function.

References:
- Matikainen TM, Moriyama T, Morita Y, Perez GI, Korsmeyer SJ, Sherr DH, Tilly JL. Ligand activation of the aromatic hydrocarbon receptor transcription factor drives Bax-dependent apoptosis in developing fetal ovarian germ cells. Endocrinology. 2002;143(2):615-20.
- Lahijani M, Farivar S, Amiri M, Sarhady M. Roles of Bax and Caspase2 genes in fetal ovary germ cell apoptosis induced by 4(3H) quinazolinone-2-ethyl-2-phenyl ethyl. Reproductive Toxicology. 2011;8.
- Miller MM, Plowchalk DR, Weitzman GA, London SN, Mattison DR. The effect of benzo(a)pyrene on murine ovarian and corpora lutea volumes. Am J Obstet Gynecol. 1992;166(5):1535-41.
- Lim J, Kong W, Lu M, Luderer U. The Mouse Fetal Ovary Has Greater Sensitivity Than the Fetal Testis to Benzo[a]pyrene-Induced Germ Cell Death. Toxicol Sci. 2016;152(2):372-81.
- Kugu K, Ratts VS, Piquette GN, Tilly KI, Tao XJ, Martimbeau S, et al. Analysis of apoptosis and expression of bcl-2 gene family members in the human and baboon ovary. Cell Death Differ. 1998;5(1):67-76.
- Rhon-Calderón EA, Toro CA, Lomniczi A, Galarza RA, Faletti AG. Changes in the expression of genes involved in the ovarian function of rats caused by daily exposure to 3-methylcholanthrene and their prevention by α-naphthoflavone. Arch Toxicol. 2018;92(2):907-19.
- Benedict JC, Lin TM, Loeffler IK, Peterson RE, Flaws JA. Physiological role of the aryl hydrocarbon receptor in mouse ovary development. Toxicol Sci. 2000;56(2):382-8.
- Luan Y, Edmonds ME, Woodruff TK, Kim S-Y. Inhibitors of apoptosis protect the ovarian reserve from cyclophosphamide. Journal of Endocrinology. 2019;240(2):243-56.
- Grive KJ. Pathways coordinating oocyte attrition and abundance during mammalian ovarian reserve establishment. Mol Reprod Dev. 2020;87(8):843-56.
- Kashi O, Meirow D. Overactivation or Apoptosis: Which Mechanisms Affect Chemotherapy-Induced Ovarian Reserve Depletion? International Journal of Molecular Sciences. 2023;24(22):16291.
- Vital-Reyes V, Rodríguez-Burford C, Chhieng DC, Alvarado-Cabrero I, Reyes-Fuentes A, Grizzle WE. Ovarian expression of markers associated with proliferation or apoptosis in women with diminished ovarian reserve. Fertil Steril. 2006;86(1):176-85.
- Cacciottola L, Camboni A, Cernogoraz A, Donnez J, Dolmans MM. Role of apoptosis and autophagy in ovarian follicle pool decline in children and women diagnosed with benign or malignant extra-ovarian conditions. Hum Reprod. 2023;38(1):75-88.
- Kumariya S, Ubba V, Jha RK, Gayen JR. Autophagy in ovary and polycystic ovary syndrome: role, dispute and future perspective. Autophagy. 2021;17(10):2706-33.
- Ding Z, Shao G, Li M. Regulatory Mechanism of Autophagy in Premature Ovarian Failure. Cell Biochem Funct. 2024;42(7):e4122.
- Zhu Q, Li Y, Ma J, Ma H, Liang X. Potential factors result in diminished ovarian reserve: a comprehensive review. J Ovarian Res. 2023;16(1):208.
- Sobinoff AP, Nixon B, Roman SD, McLaughlin EA. Staying alive: PI3K pathway promotes primordial follicle activation and survival in response to 3MC-induced ovotoxicity. Toxicol Sci. 2012;128(1):258-71.
- Zhou L, Xie Y, Li S, Liang Y, Qiu Q, Lin H, Zhang Q. Rapamycin Prevents cyclophosphamide-induced Over-activation of Primordial Follicle pool through PI3K/Akt/mTOR Signaling Pathway in vivo. J Ovarian Res. 2017;10(1):56.
- Perono GA, Petrik JJ, Thomas PJ, Holloway AC. The effects of polycyclic aromatic compounds (PACs) on mammalian ovarian function. Curr Res Toxicol. 2022;3:100070.